MNXR199824: reaction in the MetaNetX namespace

Reaction: 2-oxoglutarate + 6-N-(4'-amino-L-glycero-beta-D-manno-heptosyl)-adenine = 6-N-(4'-dehydro-L-glycero-beta-D-manno-heptosyl)-adenine + L-glutamate
Mass and charge balanced.
Compounds:
- 2-oxoglutarate (MNXM1368744; chebi:16810), C5H4O5, charge -2, SMILES O=C([O-])CCC(=O)C(=O)[O-]
- 6-N-(4'-amino-L-glycero-beta-D-manno-heptosyl)-adenine (MNXM1559721; metacycM:CPD-25572), C12H19N6O5, charge 1, SMILES [NH3+][C@@H]1[C@H](O)[C@H](O)[C@@H](NC2=C3NC=NC3=NC=N2)O[C@@H]1[C@@H](O)CO
- 6-N-(4'-dehydro-L-glycero-beta-D-manno-heptosyl)-adenine (MNXM1559720; metacycM:CPD-25571), C12H15N5O6, charge 0, SMILES O=C1[C@H](O)[C@H](O)[C@@H](NC2=C3NC=NC3=NC=N2)O[C@@H]1[C@@H](O)CO
- L-glutamate (MNXM741173; chebi:29985), C5H8NO4, charge -1, SMILES [NH3+][C@@H](CCC(=O)[O-])C(=O)[O-]
EC numbers: 2.6.1

The same reaction in each source database:
- MetaCyc RXN-23136: 6-N-(4'-dehydro-L-glycero-beta-D-manno-heptosyl)-adenine + L-glutamate => 6-N-(4'-amino-L-glycero-beta-D-manno-heptosyl)-adenine + 2-oxoglutarate
